Transport systems of one family in the Transporter Classification Database (Porters (uniporters, symporters, antiporters)).

The type II tRNA import translocon complex (RIC)EuglenozoaRIC of Leishmania major Ric1 ATPase, α-subunit (574 aas; CAC32270) Ric8A Ubiquinol:cytochrome c reductase complex subunit (202 aas; XP_843121)
  Substrates: transfer RNA
  Proteins: Q4FXA4 - Ric8A Ubiquinol:cytochrome c reductase complex subunit - Leishmania major - Basal cell membrane / Multi-pass membrane protein; Q4QJF1 - Ric1 ATPase, alpha-subunit - Leishmania major - 3 TMS - Basal cell membrane / Multi-pass membrane protein
  PMIDs: 16020728

Together, these records describe The Mitochondrial tRNA Import Complex (M-RIC) Family (Formerly 9.C.8) (TC 2.A.91).